Relations of Homo sapiens ZNF518A in Comparative Toxicogenomics Database, through Pathway Commons
This database curates links between chemicals and genes. Its gene-to-gene pairs are inferred by rule, often only because both genes are linked to the same chemical, so the cited papers may not show a direct effect.

ZNF518A has its expression controlled by INS [PMID 28628672]; NOG [PMID 27188386]; PIK3CA [PMID 20453058].
ZNF518A is affected by (-)-epigallocatechin 3-gallate [PMID 22079256]; 3-isobutyl-1-methyl-7H-xanthine [PMID 28628672]; 4,4'-sulfonyldiphenol [PMID 31601247]; FR900359 [PMID 37730182]; Licochalcone B [PMID 33647349]; aflatoxin M1 [PMID 30928695]; aristolochic acid A [PMID 33212167]; benzo[a]pyrene [PMID 27901495]; bisphenol F [PMID 28628672]; caffeine [PMID 35688186]; chromium(6+) [PMID 30690063]; cisplatin [PMID 27392435]; copper(II) sulfate [PMID 19549813]; dexamethasone [PMID 28628672]; dicrotophos [PMID 28302478]; dorsomorphin [PMID 27188386]; endosulfan [PMID 28108160]; geldanamycin [PMID 26705709]; indometacin [PMID 28628672]; levonorgestrel [PMID 19074003]; methylmercury chloride [PMID 28001369]; nickel sulfate [PMID 22714537]; ochratoxin A [PMID 29098329]; paracetamol [PMID 29067470]; phenylmercury acetate [PMID 26272509, 27188386].
ZNF518A is affected by potassium chromate [PMID 22079256, 22714537]; quercetin [PMID 21632981]; silicon dioxide [PMID 25895662, 34973136]; succimer [PMID 26378955]; sunitinib [PMID 31533062]; testosterone undecanoate [PMID 19074003]; titanium dioxide [PMID 34973136]; valproic acid [PMID 23179753, 25192806, 27188386]; vorinostat [PMID 18769122, 27188386].